ANKRD36BP2 (Homo sapiens): relations recorded in Comparative Toxicogenomics Database
Gene-to-gene relations here were derived automatically, often by joining two papers through a shared chemical. They need not mean that one gene acts on the other.

ANKRD36BP2 has its expression controlled by INS [PMID 28628672].
ANKRD36BP2 is affected by 3-isobutyl-1-methyl-7H-xanthine [PMID 28628672]; 4,4'-sulfonyldiphenol [PMID 28628672]; bisphenol A [PMID 28628672]; dexamethasone [PMID 28628672]; indometacin [PMID 28628672]; valproic acid [PMID 29154799].